MNXR144605: reaction in the MetaNetX namespace

Reaction: (2R,3S)-2,7-dihydroxy-4'-methoxyisoflavanone = (2R,3S)-2,4',7-trihydroxyisoflavanone
Not balanced or not checked.

The same reaction in each source database:
- ModelSEED rxn07536: 2,7,4'-Trihydroxyisoflavanone = 2,7-Dihydroxy-4'-methoxyisoflavanone
